KCNE3 (Homo sapiens): relations recorded in PhosphoSitePlus

KCNE3 has its phosphorylation controlled by PRKCA [PMID 16449802, 21911611].